# TGA2-NPR1 complex
Organism: Arabidopsis thaliana
Complex Portal accession: CPX-3572
Also called: Enhanceosome
Assembly: Heterotrimer

Transcriptional co-activator required for the systemic acquired resistance (SAR) via the regulation of pathogenesis-related genes (e.g. PR-1) under induction of salicylic acid (SA). May bind to promotor region via TGA2 subunit. Functions in plant defence against pathogens.

Properties: TGA2 is a transcriptional repressor and binds DNA as a dimer, tetramer, or oligomer (CPX-3601). After stimulation with SA, TGA2 is incorporated into a transactivating complex with NPR1, forming an enhanceosome that requires the core of the NPR1 BTB/POZ domain and the oxidation of NPR1 Cys-521 and Cys-529. The four subunits interact with their respective N-terminal domains and again elsewhere including the ANK domain of NPR1. Homodimerization of NPR1 depends on its BTB/POZ domain and homodimerization of TGA2 on its basic leucine zipper domain, both of which are immediately adjacent to the N-terminal heteromer binding regions. The NPR1 BTB/POZ domain interacts with and negates the molecular function of the N-terminal TGA2 repression domain by excluding TGA2 oligomers from cognate DNA.

Gene Ontology: nucleus (GO:0005634); systemic acquired resistance, salicylic acid mediated signaling pathway (GO:0009862); positive regulation of transcription, DNA-templated (GO:0045893); transcription coactivator activity (GO:0003713); RNA polymerase II transcription factor complex (GO:0090575)

Components:
1. TGA2 (Transcription factor TGA2, UniProt P43273), 2 copies
2. NPR1 (Regulatory protein NPR1, UniProt P93002), 2 copies

Evidence: physical interaction evidence used in manual assertion (ECO:0000353)
References: PMID 19915088